# XPC-5462
Type: synthetic organic

Targets:
- Nav1.2 [SCN2A] (channel blocker, family selective; pIC50 8.0; human; PMID 38359277)
- Nav1.6 [Scn8a] (channel blocker; pIC50 7.9; mouse; PMID 38359277)
- Nav1.6 [SCN8A] (channel blocker, family selective; pIC50 8.0; human; PMID 38359277)